HERC1: pathway-derived functional interactions
Reactome functional interaction network. Organism: Homo sapiens.

- HERC1 is acted on by [expression control] BRCA1, GATA1.